Phenylpropanoid biosynthesis in Capsicum chinense (Scotch bonnet) (Bonnet pepper)

Class: Aromatic compound metabolism

Member: Caffeic acid 3-O-methyltransferase, gene COMT, UniProt O81646, EC 2.1.1.68
  (E)-caffeate + S-adenosyl-L-methionine = (E)-ferulate + S-adenosyl-L-homocysteine + H(+) [RHEA:20225]
Member: Vanillin aminotransferase, gene VAMT, UniProt O82521, EC 2.6.1.119
  vanillin + L-alanine => vanillylamine + pyruvate [RHEA:63828] PMID:24712445
  Evidence for the pathway: experimental (PMID:24712445)
